Ortholog: microtubule binding protein 2C
KEGG ortholog K28094
Symbol: MBP2C

[Genes in model organisms]
  Arabidopsis thaliana (thale cress): MPB2C
  Oryza sativa japonica (Japanese rice): 4340770
